Category: Crumbs complex components
Organism: Homo sapiens
Source: HGNC, mainclass

Members (9):
CRB1, CRB2, CRB3, LIN7A, LIN7B, LIN7C, MPDZ, PALS1, PATJ